Drug: Romilkimab (USAN/INN)
KEGG drug D11598

Properties
Formula: C8754H13464N2332O2788S60
Exact mass: 197784.6710
Mol weight: 197906.53
Type: Peptide Monoclonal antibody
Sequence: (Heavy chain) EVQLKESGPG LVAPGGSLSI TCTVSGFSLT DSSINWVRQP PGKGLEWLGM IWGDGRIDYA DALKSRLSIS KDSSKSQVFL EMTSLRTDDT ATYYCARDGY FPYAMDFWGQ GTSVTVSSGG GGSGGGGSQV QLQQSGPELV KPGASVKISC KASGYSFTSY WIHWIKQRPG QGLEWIGMID PSDGETRLNQ RFQGRATLTV DESTSTAYMQ LRSPTSEDSA VYYCTRLKEY GNYDSFYFDV WGAGTLVTVS SASTKGPSVF PLAPCSRSTS ESTAALGCLV KDYFPEPVTV SWNSGALTSG VHTFPAVLQS SGLYSLSSVV TVPSSSLGTK TYTCNVDHKP SNTKVDKRVE SKYGPPCPPC PAPEFEGGPS VFLFPPKPKD TLMISRTPEV TCVVVDVSQE DPEVQFNWYV DGVEVHNAKT KPREEQFNST YRVVSVLTVL HQDWLNGKEY KCKVSNKGLP SSIEKTISKA KGQPREPQVY TLPPSQEEMT KNQVSLTCLV KGFYPSDIAV EWESNGQPEN NYKTTPPVLD SDGSFFLYSR LTVDKSRWQE GNVFSCSVMH EALHNHYTQK SLSLSLG (Light chain) DIVLTQSPAS LAVSLGQRAT ISCRASESVD SYGQSYMHWY QQKAGQPPKL LIYLASNLES GVPARFSGSG SRTDFTLTID PVQAEDAATY YCQQNAEDSR TFGGGTKLEI KGGGGSGGGG SDIQMTQSPA SLSVSVGDTI TLTCHASQNI DVWLSWFQQK PGNIPKLLIY KASNLHTGVP SRFSGSGSGT GFTLTISSLQ PEDIATYYCQ QAHSYPFTFG GGTKLEIKRT VAAPSVFIFP PSDEQLKSGT ASVVCLLNNF YPREAKVQWK VDNALQSGNS QESVTEQDSK DSTYSLSSTL TLSKADYEKH KVYACEVTHQ GLSSPVTKSF NRGEC (Disulfide bridge: H22-H95, H150-H224, H265-H278, H334-L335, H357-H'357, H360-H'360, H392-H452, H498-H556, H'22-H'95, H'150-H'224, H'265-H'278, H'334-L'335, H'392-H'452, H'498-H'556, L23-L92, L144-L209, L255-L315, L'23-L'92, L'144-L'209, L'255-L'315)

Efficacy
Anti-inflammatory disease, Anti-IL-13 antibody

Targets
IL13

Pathways of the targets
Cytokine-cytokine receptor interaction (hsa04060)
JAK-STAT signaling pathway (hsa04630)

Classification
Target-based classification of drugs > Signaling molecules and receptors > Cytokines > Interleukins > IL13

Comment
Treatment of patients with systemic sclerosis

Cross-references
CAS: 1399584-78-1
PubChem: 405226465
